Curated chemical-gene interactions, Comparative Toxicogenomics Database (part 6 of 31)
Organism: Homo sapiens

- [INS protein co-treated with Dexamethasone co-treated with 1-Methyl-3-isobutylxanthine co-treated with the compound] results in increased expression of CDKN1C mRNA (PMID 28628672)
- [INS protein co-treated with Dexamethasone co-treated with 1-Methyl-3-isobutylxanthine co-treated with the compound co-treated with bisphenol A] results in increased expression of CDKN2D mRNA (PMID 28628672)
- [INS protein co-treated with Dexamethasone co-treated with 1-Methyl-3-isobutylxanthine co-treated with the compound] results in increased expression of CDO1 mRNA (PMID 28628672)
- [INS protein co-treated with Dexamethasone co-treated with 1-Methyl-3-isobutylxanthine co-treated with the compound co-treated with bisphenol A] results in increased expression of CDON mRNA (PMID 28628672)
- [INS protein co-treated with Dexamethasone co-treated with 1-Methyl-3-isobutylxanthine co-treated with the compound co-treated with bisphenol F] results in increased expression of CDON mRNA (PMID 28628672)
- [INS protein co-treated with Dexamethasone co-treated with 1-Methyl-3-isobutylxanthine co-treated with the compound] results in increased expression of CDON mRNA (PMID 28628672)
- [INS protein co-treated with Dexamethasone co-treated with 1-Methyl-3-isobutylxanthine co-treated with the compound co-treated with bisphenol F] results in decreased expression of CDR2 mRNA (PMID 28628672)
- [INS protein co-treated with Dexamethasone co-treated with 1-Methyl-3-isobutylxanthine co-treated with the compound co-treated with bisphenol A] results in increased expression of CDS2 mRNA (PMID 28628672)
- [INS protein co-treated with Dexamethasone co-treated with 1-Methyl-3-isobutylxanthine co-treated with the compound co-treated with bisphenol F] results in increased expression of CDS2 mRNA (PMID 28628672)
- [INS protein co-treated with Dexamethasone co-treated with 1-Methyl-3-isobutylxanthine co-treated with the compound co-treated with bisphenol F] results in increased expression of CDV3 mRNA (PMID 28628672)
- [INS protein co-treated with Dexamethasone co-treated with 1-Methyl-3-isobutylxanthine co-treated with the compound co-treated with bisphenol S] results in increased expression of CDV3 mRNA (PMID 28628672)
- [INS protein co-treated with Dexamethasone co-treated with 1-Methyl-3-isobutylxanthine co-treated with the compound co-treated with bisphenol A] results in decreased expression of CEACAM20 mRNA (PMID 28628672)
- [Bismuth affects the susceptibility to [INS protein co-treated with Dexamethasone co-treated with the compound co-treated with 1-Methyl-3-isobutylxanthine]] which results in decreased expression of CEBPA mRNA (PMID 34560244)
- cordycepin inhibits the reaction [[Dexamethasone co-treated with Insulin co-treated with the compound co-treated with 1-Methyl-3-isobutylxanthine] results in increased expression of CEBPA mRNA] (PMID 34575692)
- [Dexamethasone co-treated with Insulin co-treated with the compound co-treated with 1-Methyl-3-isobutylxanthine] results in increased expression of CEBPA mRNA (PMID 34575692)
- [INS protein co-treated with Dexamethasone co-treated with 1-Methyl-3-isobutylxanthine co-treated with the compound] results in increased expression of CEBPA mRNA (PMID 28628672)
- [INS protein co-treated with Dexamethasone co-treated with 1-Methyl-3-isobutylxanthine co-treated with the compound co-treated with bisphenol F] results in increased expression of CEBPB mRNA (PMID 28628672)
- [INS protein co-treated with Dexamethasone co-treated with 1-Methyl-3-isobutylxanthine co-treated with the compound co-treated with bisphenol A] results in increased expression of CELA2B mRNA (PMID 28628672)
- [INS protein co-treated with Dexamethasone co-treated with 1-Methyl-3-isobutylxanthine co-treated with the compound co-treated with bisphenol F] results in increased expression of CELF1 mRNA (PMID 28628672)
- [INS protein co-treated with Dexamethasone co-treated with 1-Methyl-3-isobutylxanthine co-treated with the compound co-treated with bisphenol A] results in decreased expression of CEMIP mRNA (PMID 28628672)
- [INS protein co-treated with Dexamethasone co-treated with 1-Methyl-3-isobutylxanthine co-treated with the compound] results in decreased expression of CEMIP mRNA (PMID 28628672)
- [INS protein co-treated with Dexamethasone co-treated with 1-Methyl-3-isobutylxanthine co-treated with the compound co-treated with bisphenol A] results in decreased expression of CEMIP2 mRNA (PMID 28628672)
- [INS protein co-treated with Dexamethasone co-treated with 1-Methyl-3-isobutylxanthine co-treated with the compound co-treated with bisphenol A] results in decreased expression of CENATAC mRNA (PMID 28628672)
- [INS protein co-treated with Dexamethasone co-treated with 1-Methyl-3-isobutylxanthine co-treated with the compound co-treated with bisphenol S] results in decreased expression of CENATAC mRNA (PMID 28628672)
- [INS protein co-treated with Dexamethasone co-treated with 1-Methyl-3-isobutylxanthine co-treated with the compound co-treated with bisphenol S] results in increased expression of CENPA mRNA (PMID 28628672)
- [INS protein co-treated with Dexamethasone co-treated with 1-Methyl-3-isobutylxanthine co-treated with the compound co-treated with bisphenol A] results in increased expression of CENPBD1P mRNA (PMID 28628672)
- [INS protein co-treated with Dexamethasone co-treated with 1-Methyl-3-isobutylxanthine co-treated with the compound co-treated with bisphenol A] results in decreased expression of CENPF mRNA (PMID 28628672)
- [INS protein co-treated with Dexamethasone co-treated with 1-Methyl-3-isobutylxanthine co-treated with the compound co-treated with bisphenol S] results in decreased expression of CENPF mRNA (PMID 28628672)
- [INS protein co-treated with Dexamethasone co-treated with 1-Methyl-3-isobutylxanthine co-treated with the compound co-treated with bisphenol S] results in decreased expression of CENPO mRNA (PMID 28628672)
- [INS protein co-treated with Dexamethasone co-treated with 1-Methyl-3-isobutylxanthine co-treated with the compound co-treated with bisphenol F] results in decreased expression of CENPT mRNA (PMID 28628672)
- [INS protein co-treated with Dexamethasone co-treated with 1-Methyl-3-isobutylxanthine co-treated with the compound co-treated with bisphenol S] results in decreased expression of CENPT mRNA (PMID 28628672)
- [INS protein co-treated with Dexamethasone co-treated with 1-Methyl-3-isobutylxanthine co-treated with the compound co-treated with bisphenol S] results in increased expression of CENPU mRNA (PMID 28628672)
- [INS protein co-treated with Dexamethasone co-treated with 1-Methyl-3-isobutylxanthine co-treated with the compound co-treated with bisphenol S] results in increased expression of CENPW mRNA (PMID 28628672)
- [INS protein co-treated with Dexamethasone co-treated with 1-Methyl-3-isobutylxanthine co-treated with the compound co-treated with bisphenol A] results in decreased expression of CENPX mRNA (PMID 28628672)
- [INS protein co-treated with Dexamethasone co-treated with 1-Methyl-3-isobutylxanthine co-treated with the compound co-treated with bisphenol F] results in decreased expression of CENPX mRNA (PMID 28628672)
- [INS protein co-treated with Dexamethasone co-treated with 1-Methyl-3-isobutylxanthine co-treated with the compound co-treated with bisphenol S] results in decreased expression of CENPX mRNA (PMID 28628672)
- [INS protein co-treated with Dexamethasone co-treated with 1-Methyl-3-isobutylxanthine co-treated with the compound co-treated with bisphenol S] results in increased expression of CEP112 mRNA (PMID 28628672)
- [INS protein co-treated with Dexamethasone co-treated with 1-Methyl-3-isobutylxanthine co-treated with the compound co-treated with bisphenol F] results in decreased expression of CEP131 mRNA (PMID 28628672)
- [INS protein co-treated with Dexamethasone co-treated with 1-Methyl-3-isobutylxanthine co-treated with the compound co-treated with bisphenol F] results in decreased expression of CEP135 mRNA (PMID 28628672)
- [INS protein co-treated with Dexamethasone co-treated with 1-Methyl-3-isobutylxanthine co-treated with the compound co-treated with bisphenol F] results in increased expression of CEP164 mRNA (PMID 28628672)
- [INS protein co-treated with Dexamethasone co-treated with 1-Methyl-3-isobutylxanthine co-treated with the compound co-treated with bisphenol A] results in decreased expression of CEP170B mRNA (PMID 28628672)
- [INS protein co-treated with Dexamethasone co-treated with 1-Methyl-3-isobutylxanthine co-treated with the compound co-treated with bisphenol F] results in decreased expression of CEP170B mRNA (PMID 28628672)
- [INS protein co-treated with Dexamethasone co-treated with 1-Methyl-3-isobutylxanthine co-treated with the compound co-treated with bisphenol A] results in increased expression of CEP19 mRNA (PMID 28628672)
- [INS protein co-treated with Dexamethasone co-treated with 1-Methyl-3-isobutylxanthine co-treated with the compound co-treated with bisphenol S] results in increased expression of CEP19 mRNA (PMID 28628672)
- [INS protein co-treated with Dexamethasone co-treated with 1-Methyl-3-isobutylxanthine co-treated with the compound co-treated with bisphenol F] results in decreased expression of CEP250 mRNA (PMID 28628672)
- [INS protein co-treated with Dexamethasone co-treated with 1-Methyl-3-isobutylxanthine co-treated with the compound co-treated with bisphenol S] results in decreased expression of CEP250 mRNA (PMID 28628672)
- [INS protein co-treated with Dexamethasone co-treated with 1-Methyl-3-isobutylxanthine co-treated with the compound co-treated with bisphenol A] results in decreased expression of CEP290 mRNA (PMID 28628672)
- [INS protein co-treated with Dexamethasone co-treated with 1-Methyl-3-isobutylxanthine co-treated with the compound co-treated with bisphenol S] results in decreased expression of CEP290 mRNA (PMID 28628672)
- [INS protein co-treated with Dexamethasone co-treated with 1-Methyl-3-isobutylxanthine co-treated with the compound co-treated with bisphenol A] results in decreased expression of CEP41 mRNA (PMID 28628672)
- [INS protein co-treated with Dexamethasone co-treated with 1-Methyl-3-isobutylxanthine co-treated with the compound co-treated with bisphenol A] results in increased expression of CEP63 mRNA (PMID 28628672)
- [INS protein co-treated with Dexamethasone co-treated with 1-Methyl-3-isobutylxanthine co-treated with the compound co-treated with bisphenol F] results in increased expression of CETN2 mRNA (PMID 28628672)
- [INS protein co-treated with Dexamethasone co-treated with 1-Methyl-3-isobutylxanthine co-treated with the compound co-treated with bisphenol S] results in increased expression of CETN2 mRNA (PMID 28628672)
- [INS protein co-treated with Dexamethasone co-treated with 1-Methyl-3-isobutylxanthine co-treated with the compound co-treated with bisphenol S] results in increased expression of CETN3 mRNA (PMID 28628672)
- [INS protein co-treated with Dexamethasone co-treated with 1-Methyl-3-isobutylxanthine co-treated with the compound co-treated with bisphenol A] results in increased expression of CFAP410 mRNA (PMID 28628672)
- [INS protein co-treated with Dexamethasone co-treated with 1-Methyl-3-isobutylxanthine co-treated with the compound] results in decreased expression of CFB mRNA (PMID 28628672)
- [INS protein co-treated with Dexamethasone co-treated with 1-Methyl-3-isobutylxanthine co-treated with the compound co-treated with bisphenol A] results in increased expression of CFD mRNA (PMID 28628672)
- [INS protein co-treated with Dexamethasone co-treated with 1-Methyl-3-isobutylxanthine co-treated with the compound] results in increased expression of CFD mRNA (PMID 28628672)
- [INS protein co-treated with Dexamethasone co-treated with 1-Methyl-3-isobutylxanthine co-treated with the compound co-treated with bisphenol F] results in increased expression of CFL1 mRNA (PMID 28628672)
- [INS protein co-treated with Dexamethasone co-treated with 1-Methyl-3-isobutylxanthine co-treated with the compound co-treated with bisphenol F] results in decreased expression of CFL2 mRNA (PMID 28628672)
- [INS protein co-treated with Dexamethasone co-treated with 1-Methyl-3-isobutylxanthine co-treated with the compound co-treated with bisphenol S] results in decreased expression of CFL2 mRNA (PMID 28628672)
- the compound inhibits the reaction [LTA protein results in increased expression of CFLAR protein] (PMID 17873517)
- [INS protein co-treated with Dexamethasone co-treated with 1-Methyl-3-isobutylxanthine co-treated with the compound co-treated with bisphenol S] results in decreased expression of CFLAR mRNA (PMID 28628672)
- the compound inhibits the reaction [CGB3 protein results in increased chemical synthesis of Dinoprost] (PMID 18555068)
- [INS protein co-treated with Dexamethasone co-treated with 1-Methyl-3-isobutylxanthine co-treated with the compound co-treated with bisphenol A] results in decreased expression of CH25H mRNA (PMID 28628672)
- [INS protein co-treated with Dexamethasone co-treated with 1-Methyl-3-isobutylxanthine co-treated with the compound co-treated with bisphenol S] results in decreased expression of CH25H mRNA (PMID 28628672)
- [INS protein co-treated with Dexamethasone co-treated with 1-Methyl-3-isobutylxanthine co-treated with the compound] results in decreased expression of CH25H mRNA (PMID 28628672)
- [INS protein co-treated with Dexamethasone co-treated with 1-Methyl-3-isobutylxanthine co-treated with the compound co-treated with bisphenol A] results in decreased expression of CHAF1B mRNA (PMID 28628672)
- [INS protein co-treated with Dexamethasone co-treated with 1-Methyl-3-isobutylxanthine co-treated with the compound co-treated with bisphenol F] results in decreased expression of CHAF1B mRNA (PMID 28628672)
- [INS protein co-treated with Dexamethasone co-treated with 1-Methyl-3-isobutylxanthine co-treated with the compound co-treated with bisphenol S] results in decreased expression of CHAF1B mRNA (PMID 28628672)
- [INS protein co-treated with Dexamethasone co-treated with 1-Methyl-3-isobutylxanthine co-treated with the compound co-treated with bisphenol A] results in decreased expression of CHD1 mRNA (PMID 28628672)
- [INS protein co-treated with Dexamethasone co-treated with 1-Methyl-3-isobutylxanthine co-treated with the compound co-treated with bisphenol F] results in decreased expression of CHD1 mRNA (PMID 28628672)
- [INS protein co-treated with Dexamethasone co-treated with 1-Methyl-3-isobutylxanthine co-treated with the compound co-treated with bisphenol S] results in decreased expression of CHD1 mRNA (PMID 28628672)
- [INS protein co-treated with Dexamethasone co-treated with 1-Methyl-3-isobutylxanthine co-treated with the compound co-treated with bisphenol F] results in decreased expression of CHD2 mRNA (PMID 28628672)
- [INS protein co-treated with Dexamethasone co-treated with 1-Methyl-3-isobutylxanthine co-treated with the compound co-treated with bisphenol F] results in decreased expression of CHD4 mRNA (PMID 28628672)
- [INS protein co-treated with Dexamethasone co-treated with 1-Methyl-3-isobutylxanthine co-treated with the compound co-treated with bisphenol S] results in decreased expression of CHD4 mRNA (PMID 28628672)
- [INS protein co-treated with Dexamethasone co-treated with 1-Methyl-3-isobutylxanthine co-treated with the compound co-treated with bisphenol F] results in increased expression of CHD8 mRNA (PMID 28628672)
- [INS protein co-treated with Dexamethasone co-treated with 1-Methyl-3-isobutylxanthine co-treated with the compound co-treated with bisphenol A] results in decreased expression of CHD9 mRNA (PMID 28628672)
- [INS protein co-treated with Dexamethasone co-treated with 1-Methyl-3-isobutylxanthine co-treated with the compound co-treated with bisphenol S] results in decreased expression of CHD9 mRNA (PMID 28628672)
- [INS protein co-treated with Dexamethasone co-treated with 1-Methyl-3-isobutylxanthine co-treated with the compound co-treated with bisphenol A] results in decreased expression of CHI3L1 mRNA (PMID 28628672)
- [INS protein co-treated with Dexamethasone co-treated with 1-Methyl-3-isobutylxanthine co-treated with the compound] results in decreased expression of CHI3L1 mRNA (PMID 28628672)
- [INS protein co-treated with Dexamethasone co-treated with 1-Methyl-3-isobutylxanthine co-treated with the compound co-treated with bisphenol A] results in decreased expression of CHI3L2 mRNA (PMID 28628672)
- [INS protein co-treated with Dexamethasone co-treated with 1-Methyl-3-isobutylxanthine co-treated with the compound] results in increased expression of CHI3L2 mRNA (PMID 28628672)
- [INS protein co-treated with Dexamethasone co-treated with 1-Methyl-3-isobutylxanthine co-treated with the compound co-treated with bisphenol F] results in increased expression of CHIC2 mRNA (PMID 28628672)
- [INS protein co-treated with Dexamethasone co-treated with 1-Methyl-3-isobutylxanthine co-treated with the compound co-treated with bisphenol S] results in increased expression of CHIC2 mRNA (PMID 28628672)
- [INS protein co-treated with Dexamethasone co-treated with 1-Methyl-3-isobutylxanthine co-treated with the compound co-treated with bisphenol A] results in increased expression of CHID1 mRNA (PMID 28628672)
- [INS protein co-treated with Dexamethasone co-treated with 1-Methyl-3-isobutylxanthine co-treated with the compound co-treated with bisphenol F] results in increased expression of CHID1 mRNA (PMID 28628672)
- [INS protein co-treated with Dexamethasone co-treated with 1-Methyl-3-isobutylxanthine co-treated with the compound co-treated with bisphenol F] results in decreased expression of CHKB mRNA (PMID 28628672)
- [INS protein co-treated with Dexamethasone co-treated with 1-Methyl-3-isobutylxanthine co-treated with the compound co-treated with bisphenol F] results in increased expression of CHMP1A mRNA (PMID 28628672)
- [INS protein co-treated with Dexamethasone co-treated with 1-Methyl-3-isobutylxanthine co-treated with the compound co-treated with bisphenol F] results in increased expression of CHMP4A mRNA (PMID 28628672)
- [INS protein co-treated with Dexamethasone co-treated with 1-Methyl-3-isobutylxanthine co-treated with the compound co-treated with bisphenol S] results in increased expression of CHMP4A mRNA (PMID 28628672)
- [INS protein co-treated with Dexamethasone co-treated with 1-Methyl-3-isobutylxanthine co-treated with the compound co-treated with bisphenol A] results in decreased expression of CHMP4B mRNA (PMID 28628672)
- [INS protein co-treated with Dexamethasone co-treated with 1-Methyl-3-isobutylxanthine co-treated with the compound co-treated with bisphenol A] results in increased expression of CHRD mRNA (PMID 28628672)
- [INS protein co-treated with Dexamethasone co-treated with 1-Methyl-3-isobutylxanthine co-treated with the compound co-treated with bisphenol A] results in increased expression of CHRDL1 mRNA (PMID 28628672)
- [INS protein co-treated with Dexamethasone co-treated with 1-Methyl-3-isobutylxanthine co-treated with the compound co-treated with bisphenol F] results in increased expression of CHRDL1 mRNA (PMID 28628672)
- [INS protein co-treated with Dexamethasone co-treated with 1-Methyl-3-isobutylxanthine co-treated with the compound] results in increased expression of CHRDL1 mRNA (PMID 28628672)
- [INS protein co-treated with Dexamethasone co-treated with 1-Methyl-3-isobutylxanthine co-treated with the compound co-treated with bisphenol A] results in increased expression of CHST14 mRNA (PMID 28628672)
- [INS protein co-treated with Dexamethasone co-treated with 1-Methyl-3-isobutylxanthine co-treated with the compound co-treated with bisphenol A] results in decreased expression of CHST2 mRNA (PMID 28628672)
- [INS protein co-treated with Dexamethasone co-treated with 1-Methyl-3-isobutylxanthine co-treated with the compound] results in increased expression of CHST2 mRNA (PMID 28628672)
- [INS protein co-treated with Dexamethasone co-treated with 1-Methyl-3-isobutylxanthine co-treated with the compound co-treated with bisphenol F] results in increased expression of CIAO3 mRNA (PMID 28628672)
- [INS protein co-treated with Dexamethasone co-treated with 1-Methyl-3-isobutylxanthine co-treated with the compound] results in increased expression of CIDEC mRNA (PMID 28628672)
- [Rosiglitazone co-treated with 1-Methyl-3-isobutylxanthine co-treated with Dexamethasone co-treated with the compound co-treated with INS protein] results in increased expression of CIDEC mRNA (PMID 23086663)
- [triflumizol co-treated with 1-Methyl-3-isobutylxanthine co-treated with Dexamethasone co-treated with the compound co-treated with INS protein] results in increased expression of CIDEC mRNA (PMID 23086663)
- [INS protein co-treated with Dexamethasone co-treated with 1-Methyl-3-isobutylxanthine co-treated with the compound] results in increased expression of CIDECP1 mRNA (PMID 28628672)
- [INS protein co-treated with Dexamethasone co-treated with 1-Methyl-3-isobutylxanthine co-treated with the compound co-treated with bisphenol A] results in increased expression of CILP mRNA (PMID 28628672)
- [INS protein co-treated with Dexamethasone co-treated with 1-Methyl-3-isobutylxanthine co-treated with the compound] results in increased expression of CILP mRNA (PMID 28628672)
- [INS protein co-treated with Dexamethasone co-treated with 1-Methyl-3-isobutylxanthine co-treated with the compound co-treated with bisphenol S] results in increased expression of CINP mRNA (PMID 28628672)
- [INS protein co-treated with Dexamethasone co-treated with 1-Methyl-3-isobutylxanthine co-treated with the compound] results in increased expression of CITED4 mRNA (PMID 28628672)
- [INS protein co-treated with Dexamethasone co-treated with 1-Methyl-3-isobutylxanthine co-treated with the compound co-treated with bisphenol F] results in increased expression of CIZ1 mRNA (PMID 28628672)
- [INS protein co-treated with Dexamethasone co-treated with 1-Methyl-3-isobutylxanthine co-treated with the compound co-treated with bisphenol S] results in decreased expression of CKAP4 mRNA (PMID 28628672)
- [INS protein co-treated with Dexamethasone co-treated with 1-Methyl-3-isobutylxanthine co-treated with the compound co-treated with bisphenol F] results in decreased expression of CKAP5 mRNA (PMID 28628672)
- [INS protein co-treated with Dexamethasone co-treated with 1-Methyl-3-isobutylxanthine co-treated with the compound co-treated with bisphenol A] results in increased expression of CKB mRNA (PMID 28628672)
- [INS protein co-treated with Dexamethasone co-treated with 1-Methyl-3-isobutylxanthine co-treated with the compound co-treated with bisphenol A] results in increased expression of CKLF mRNA (PMID 28628672)
- [INS protein co-treated with Dexamethasone co-treated with 1-Methyl-3-isobutylxanthine co-treated with the compound] results in increased expression of CKMT1A mRNA (PMID 28628672)
- [INS protein co-treated with Dexamethasone co-treated with 1-Methyl-3-isobutylxanthine co-treated with the compound co-treated with bisphenol A] results in decreased expression of CKMT2 mRNA (PMID 28628672)
- [INS protein co-treated with Dexamethasone co-treated with 1-Methyl-3-isobutylxanthine co-treated with the compound co-treated with bisphenol F] results in decreased expression of CKMT2 mRNA (PMID 28628672)
- [INS protein co-treated with Dexamethasone co-treated with 1-Methyl-3-isobutylxanthine co-treated with the compound co-treated with bisphenol A] results in increased expression of CKS1B mRNA (PMID 28628672)
- [INS protein co-treated with Dexamethasone co-treated with 1-Methyl-3-isobutylxanthine co-treated with the compound co-treated with bisphenol F] results in increased expression of CLBA1 mRNA (PMID 28628672)
- [INS protein co-treated with Dexamethasone co-treated with 1-Methyl-3-isobutylxanthine co-treated with the compound co-treated with bisphenol A] results in decreased expression of CLCF1 mRNA (PMID 28628672)
- [INS protein co-treated with Dexamethasone co-treated with 1-Methyl-3-isobutylxanthine co-treated with the compound co-treated with bisphenol A] results in decreased expression of CLCN1 mRNA (PMID 28628672)
- [INS protein co-treated with Dexamethasone co-treated with 1-Methyl-3-isobutylxanthine co-treated with the compound co-treated with bisphenol F] results in increased expression of CLCN7 mRNA (PMID 28628672)
- [INS protein co-treated with Dexamethasone co-treated with 1-Methyl-3-isobutylxanthine co-treated with the compound co-treated with bisphenol A] results in increased expression of CLDN7 mRNA (PMID 28628672)
- [INS protein co-treated with Dexamethasone co-treated with 1-Methyl-3-isobutylxanthine co-treated with the compound co-treated with bisphenol F] results in increased expression of CLDND2 mRNA (PMID 28628672)
- [INS protein co-treated with Dexamethasone co-treated with 1-Methyl-3-isobutylxanthine co-treated with the compound co-treated with bisphenol S] results in increased expression of CLDND2 mRNA (PMID 28628672)
- [INS protein co-treated with Dexamethasone co-treated with 1-Methyl-3-isobutylxanthine co-treated with the compound co-treated with bisphenol A] results in decreased expression of CLEC18B mRNA (PMID 28628672)
- [INS protein co-treated with Dexamethasone co-treated with 1-Methyl-3-isobutylxanthine co-treated with the compound co-treated with bisphenol A] results in increased expression of CLEC3B mRNA (PMID 28628672)
- [INS protein co-treated with Dexamethasone co-treated with 1-Methyl-3-isobutylxanthine co-treated with the compound] results in increased expression of CLEC3B mRNA (PMID 28628672)
- [INS protein co-treated with Dexamethasone co-treated with 1-Methyl-3-isobutylxanthine co-treated with the compound co-treated with bisphenol S] results in decreased expression of CLEC4A mRNA (PMID 28628672)
- [INS protein co-treated with Dexamethasone co-treated with 1-Methyl-3-isobutylxanthine co-treated with the compound co-treated with bisphenol A] results in decreased expression of CLIC4 mRNA (PMID 28628672)
- [INS protein co-treated with Dexamethasone co-treated with 1-Methyl-3-isobutylxanthine co-treated with the compound co-treated with bisphenol F] results in decreased expression of CLIC4 mRNA (PMID 28628672)
- [INS protein co-treated with Dexamethasone co-treated with 1-Methyl-3-isobutylxanthine co-treated with the compound co-treated with bisphenol S] results in increased expression of CLIP2 mRNA (PMID 28628672)
- [INS protein co-treated with Dexamethasone co-treated with 1-Methyl-3-isobutylxanthine co-treated with the compound co-treated with bisphenol S] results in decreased expression of CLK1 mRNA (PMID 28628672)
- [INS protein co-treated with Dexamethasone co-treated with 1-Methyl-3-isobutylxanthine co-treated with the compound co-treated with bisphenol A] results in decreased expression of CLMN mRNA (PMID 28628672)
- [INS protein co-treated with Dexamethasone co-treated with 1-Methyl-3-isobutylxanthine co-treated with the compound co-treated with bisphenol S] results in decreased expression of CLMN mRNA (PMID 28628672)
- [INS protein co-treated with Dexamethasone co-treated with 1-Methyl-3-isobutylxanthine co-treated with the compound] results in increased expression of CLMN mRNA (PMID 28628672)
- [INS protein co-treated with Dexamethasone co-treated with 1-Methyl-3-isobutylxanthine co-treated with the compound co-treated with bisphenol A] results in increased expression of CLMP mRNA (PMID 28628672)
- [INS protein co-treated with Dexamethasone co-treated with 1-Methyl-3-isobutylxanthine co-treated with the compound co-treated with bisphenol F] results in decreased expression of CLP1 mRNA (PMID 28628672)
- [INS protein co-treated with Dexamethasone co-treated with 1-Methyl-3-isobutylxanthine co-treated with the compound co-treated with bisphenol F] results in increased expression of CLSTN1 mRNA (PMID 28628672)
- [INS protein co-treated with Dexamethasone co-treated with 1-Methyl-3-isobutylxanthine co-treated with the compound co-treated with bisphenol A] results in increased expression of CLSTN2 mRNA (PMID 28628672)
- [INS protein co-treated with Dexamethasone co-treated with 1-Methyl-3-isobutylxanthine co-treated with the compound co-treated with bisphenol A] results in increased expression of CMSS1 mRNA (PMID 28628672)
- [INS protein co-treated with Dexamethasone co-treated with 1-Methyl-3-isobutylxanthine co-treated with the compound co-treated with bisphenol F] results in increased expression of CMSS1 mRNA (PMID 28628672)
- [INS protein co-treated with Dexamethasone co-treated with 1-Methyl-3-isobutylxanthine co-treated with the compound co-treated with bisphenol A] results in increased expression of CMTM3 mRNA (PMID 28628672)
- [INS protein co-treated with Dexamethasone co-treated with 1-Methyl-3-isobutylxanthine co-treated with the compound co-treated with bisphenol A] results in increased expression of CNBP mRNA (PMID 28628672)
- [INS protein co-treated with Dexamethasone co-treated with 1-Methyl-3-isobutylxanthine co-treated with the compound co-treated with bisphenol F] results in increased expression of CNBP mRNA (PMID 28628672)
- [INS protein co-treated with Dexamethasone co-treated with 1-Methyl-3-isobutylxanthine co-treated with the compound co-treated with bisphenol F] results in decreased expression of CNDP2 mRNA (PMID 28628672)
- [INS protein co-treated with Dexamethasone co-treated with 1-Methyl-3-isobutylxanthine co-treated with the compound co-treated with bisphenol S] results in decreased expression of CNDP2 mRNA (PMID 28628672)
- [INS protein co-treated with Dexamethasone co-treated with 1-Methyl-3-isobutylxanthine co-treated with the compound] results in decreased expression of CNN1 mRNA (PMID 28628672)
- [INS protein co-treated with Dexamethasone co-treated with 1-Methyl-3-isobutylxanthine co-treated with the compound co-treated with bisphenol F] results in increased expression of CNN3 mRNA (PMID 28628672)

Compound: Indomethacin (MeSH D007213)
